Reaction catalysed:
- pentalenolactone D + 2 2-oxoglutarate + 2 O2 = pentalenolactone F + 2 succinate + 2 CO2 + H2O
Rhea reactions: pentalenolactone D + 2 2-oxoglutarate + 2 O2 = pentalenolactone F + 2 succinate + 2 CO2 + H2O (RHEA:34579)
Cofactors recorded on its proteins: Fe(2+) (3)
Pathways recorded on its proteins:
- Antibiotic biosynthesis; pentalenolactone biosynthesis (2)
- Antibiotic biosynthesis; neopentalenolactone biosynthesis (1)

Swiss-Prot proteins (3 in 3 organisms):
- Streptomyces arenae: pntD (E3VWI8)
- Streptomyces avermitilis (strain ATCC 31267 / DSM 46492 / JCM 5070 / NBRC 14893 / NCIMB 12804 / NRRL 8165 / MA-4680): ptlD (Q82IY7)
- Streptomyces exfoliatus (Streptomyces hydrogenans): penD (E3VWK4)

This is EC 1.14.11.36, pentalenolactone F synthase.
Class: Oxidoreductases (EC 1.-.-.-) > Acting on paired donors, with incorporation or reduction of molecular oxygen. The oxygen incorporated need not be derived from O2 (EC 1.14.-.-) > With 2-oxoglutarate as one donor, and incorporation of one atom each of oxygen into both donors (EC 1.14.11.-)
Comments:
- Isolated from the bacteria Streptomyces exfoliatus, Streptomyces arenae and Streptomyces avermitilis.
- Part of the pentalenolactone biosynthesis pathway.
